1,6-anhydro-N-acetylmuramate degradation in Burkholderia pseudomallei (strain K96243)

Class: Amino-sugar metabolism

Member: Anhydro-N-acetylmuramic acid kinase, gene anmK (BPSL2905), UniProt Q63QW9, EC 2.7.1.170
  1,6-anhydro-N-acetyl-beta-muramate + ATP + H2O = N-acetyl-D-muramate 6-phosphate + ADP + H(+) [RHEA:24952]
  Evidence for the pathway: by sequence model
